Pathway figure: Melatonin pretreatment on exosomes: Heterogeneity, therapeutic effects, and usage
Paper: Melatonin pretreatment on exosomes: Heterogeneity, therapeutic effects, and usage. Zilan Zhou, et al. Front Immunol. 2022;13:933736. PMC9524263, F4
Automatic matches of the figure's words to Homo sapiens gene names (unchecked): SIRT1, IDH2, STAT3

Caption: Regulation of anti-inflammatory effect of MT-exosomes. Melatonin mediates the inflammatory response by increasing α-ketoglutarate (α KG) level and transferring to macrophages through exosomes in adipose tissue. MT-exosomes from HCC cells reverse this effect by down-regulating the expression of PD-1 and altering the secretion of macrophage cytokines through inactivating the STAT3 signaling pathway.
